Organism: Staphylococcus aureus (strain MW2)

Regulator: Arginine repressor, gene argR (MW1473), UniProt P63581
  Location: Cytoplasm
  Function: Regulates arginine biosynthesis genes.

Sub-pathway: L-ornithine and N-acetyl-L-glutamate from L-glutamate and N(2)-acetyl-L-ornithine (cyclic)
Step 1 of 1: Arginine biosynthesis bifunctional protein ArgJ, gene argJ (MW0157), UniProt Q8NYM7, EC 2.3.1.35, 2.3.1.1
  N(2)-acetyl-L-ornithine + L-glutamate = N-acetyl-L-glutamate + L-ornithine [RHEA:15349]
  L-glutamate + acetyl-CoA = N-acetyl-L-glutamate + CoA + H(+) [RHEA:24292]
  Location: Cytoplasm
  Function: Catalyzes two activities which are involved in the cyclic version of arginine biosynthesis: the synthesis of N-acetylglutamate from glutamate and acetyl-CoA as the acetyl donor, and of ornithine by transacetylation between N(2)-acetylornithine and glutamate.
  Evidence for the pathway: by sequence model

Sub-pathway: N(2)-acetyl-L-ornithine from L-glutamate
Step 1 of 4: Arginine biosynthesis bifunctional protein ArgJ, gene argJ (MW0157), UniProt Q8NYM7, EC 2.3.1.35, 2.3.1.1
  N(2)-acetyl-L-ornithine + L-glutamate = N-acetyl-L-glutamate + L-ornithine [RHEA:15349]
  L-glutamate + acetyl-CoA = N-acetyl-L-glutamate + CoA + H(+) [RHEA:24292]
  Location: Cytoplasm
  Function: Catalyzes two activities which are involved in the cyclic version of arginine biosynthesis: the synthesis of N-acetylglutamate from glutamate and acetyl-CoA as the acetyl donor, and of ornithine by transacetylation between N(2)-acetylornithine and glutamate.
  Evidence for the pathway: by sequence model
Step 2 of 4: Acetylglutamate kinase, gene argB (MW0156), UniProt P63561, EC 2.7.2.8
  N-acetyl-L-glutamate + ATP = N-acetyl-L-glutamyl 5-phosphate + ADP [RHEA:14629]
  Location: Cytoplasm
  Function: Catalyzes the ATP-dependent phosphorylation of N-acetyl-L-glutamate.
  Evidence for the pathway: by sequence model
Step 3 of 4: N-acetyl-gamma-glutamyl-phosphate reductase, gene argC (MW0158), UniProt Q8NYM6, EC 1.2.1.38
  N-acetyl-L-glutamate 5-semialdehyde + phosphate + NADP(+) = N-acetyl-L-glutamyl 5-phosphate + NADPH + H(+) [RHEA:21588]
  Location: Cytoplasm
  Evidence for the pathway: by sequence model

Sub-pathway: carbamoyl phosphate from bicarbonate
Step 1 of 1: Carbamoyl phosphate synthase small chain, gene carA (MW1085), UniProt P63730, EC 6.3.5.5
  hydrogencarbonate + L-glutamine + 2 ATP + H2O = carbamoyl phosphate + L-glutamate + 2 ADP + phosphate + 2 H(+) [RHEA:18633]
  L-glutamine + H2O = L-glutamate + NH4(+) [RHEA:15889]
  Evidence for the pathway: by sequence model
Step 1 of 1: Carbamoyl phosphate synthase large chain, gene carB (MW1086), UniProt P58940, EC 6.3.4.16, 6.3.5.5
  hydrogencarbonate + L-glutamine + 2 ATP + H2O = carbamoyl phosphate + L-glutamate + 2 ADP + phosphate + 2 H(+) [RHEA:18633]
  hydrogencarbonate + NH4(+) + 2 ATP = carbamoyl phosphate + 2 ADP + phosphate + 2 H(+) [RHEA:18029]
  Cofactors: Mg(2+), Mn(2+)
  Evidence for the pathway: by sequence model

Sub-pathway: L-arginine from L-ornithine and carbamoyl phosphate
Step 1 of 3: Ornithine carbamoyltransferase, gene argF (MW1050), UniProt Q8NX44, EC 2.1.3.3
  carbamoyl phosphate + L-ornithine = L-citrulline + phosphate + H(+) [RHEA:19513]
  Location: Cytoplasm
  Function: Reversibly catalyzes the transfer of the carbamoyl group from carbamoyl phosphate (CP) to the N(epsilon) atom of ornithine (ORN) to produce L-citrulline.
Step 2 of 3: Argininosuccinate synthase, gene argG (MW0843), UniProt Q8NXF2, EC 6.3.4.5
  L-citrulline + L-aspartate + ATP = 2-(N(omega)-L-arginino)succinate + AMP + diphosphate + H(+) [RHEA:10932]
  Location: Cytoplasm
  Evidence for the pathway: by sequence model
Step 3 of 3: Argininosuccinate lyase, gene argH (MW0842), UniProt Q8NXF3, EC 4.3.2.1
  2-(N(omega)-L-arginino)succinate = fumarate + L-arginine [RHEA:24020]
  Location: Cytoplasm
  Evidence for the pathway: by sequence model

Pathway: L-arginine biosynthesis (amino-acid biosynthesis) in Staphylococcus aureus (strain MW2).
